Organism: Epichloe uncinata CBS 102646
Core enzymes: none

Genes, in cluster order
- lolF (AAV68702.1; 540 aa, -): FAD-dependent monooxygenase LolF
- lolC (AAV68703.1; 473 aa, +): PLP-containing enzyme LolC
- lolD (AAV68704.1; 420 aa, +): ornithine decarboxylase LolD
- lolO (AAV68705.1; 362 aa, -): 2OG-Fe(II)-dependent dioxygenase LolO
- lolA (AAV68706.1; 209 aa, +): aspartate kinase-like protein LolA
- lolU (AAV68707.1; 495 aa, -): transcription factor LolU
- lolP (AAV68708.1; 496 aa, +): cytochrome P450 monooxygenase LolP
- lolT (AAV68709.1; 454 aa, -): PLP-containing enzyme LolT
- lolE (AAV68710.1; 256 aa, +): 2OG-Fe(II)-dependent dioxygenase LolE

References: PMID 12135580, PMID 15654104, PMID 18655839, doi:10.1534/genetics.104.035972

The cluster makes N-formylloline (FunBGCs FBGC00057).